Making neurons, made easy: The use of Neurogenin-2 in neuronal differentiation
Making neurons, made easy: The use of Neurogenin-2 in neuronal differentiation. Amy J. Hulme, et al. Stem Cell Reports. 2022 Jan 11;17(1):14-34. PMC8758946, F1

Summary of the role NGN2 plays in the differentiation of different neuronal subtypesDuring the differentiation of glutamatergic cortical neurons, PAX6 activates NGN2, which in turn inhibits PAX6 and results in the activation of the cortical transcription factor cascade (orange pathway). NGN2 is phosphorylated at two serine residue sites and forms a complex with LHX3 and ISLET1, activating genes required for motor neuron differentiation (green pathway). NGN2 plays a role in dopaminergic neuron differentiation but is not a critical regulator (purple pathway). NGN2 plays a role in the waves of sensory neurogenesis, in turn activating the genes required for differentiation of specific peripheral sensory neuron subtypes (pink pathway). NGN2 inhibits MASH1, a transcription factor required for GABAergic neuron generation (gray pathway). WNT signaling activates NGN2, which represses the differentiation of astrocytes and oligodendrocytes by the downregulation of astrocyte genes and OLIG2, respectively (cream pathway).

Possible Homo sapiens genes, matched automatically to the figure's text: LHX3, LMX1A, MSX1, PAX6, TBR1, RET
